MYBL1
Type: protein
Organism: Homo sapiens
Identifier: P10243
Protein name: Myb-related protein A

Curated causal relations that act on it:
CREBBP (Histone lysine acetyltransferase CREBBP) up-regulates the activity of MYBL1 by binding.
  Evidence (PMID 9210395; Chlorocebus aethiops; 2): CBP co-operates functionally with A-Myb

NCL (Nucleolin) down-regulates the activity of MYBL1 by binding.
  Evidence (PMID 10660576; Homo sapiens, HEK-293 cell): We identify nucleolin as one of the nuclear polypeptides that interact specifically with the A-Myb and c-Myb. We show that the interaction of nucleolin with Myb is functional because co-transfection of nucleolin down-regulates Myb transcriptional activity.